A compound

## Properties
  Formula: C25H40N7O18P3S
  Exact mass: 851.1363
  Mol weight: 851.61

## Reactions
  2 Acetyl-CoA <=> CoA + this compound (R00238, EC 2.3.1.16, 2.3.1.9)
  Succinyl-CoA + Acetoacetate <=> Succinate + this compound (R00410, EC 2.8.3.5)
  ATP + Acetoacetate + CoA <=> AMP + Diphosphate + this compound (R01357, EC 6.2.1.16)
  this compound + H2O <=> Acetoacetate + CoA (R01358, EC 3.1.2.11)
  this compound + Acetate <=> Acetoacetate + Acetyl-CoA (R01359, EC 2.8.3.8)
  Butanoyl-CoA + Acetoacetate <=> Butanoic acid + this compound (R01365, EC 2.8.3.9)
  (S)-3-Hydroxybutanoyl-CoA + NAD+ <=> this compound + NADH + H+ (R01975, EC 1.1.1.35)
  (S)-3-Hydroxybutanoyl-CoA + NADP+ <=> this compound + NADPH + H+ (R01976, EC 1.1.1.157)
  (R)-3-Hydroxybutanoyl-CoA + NADP+ <=> this compound + NADPH + H+ (R01977, EC 1.1.1.36)
  (S)-3-Hydroxy-3-methylglutaryl-CoA + CoA <=> Acetyl-CoA + H2O + this compound (R01978, EC 2.3.3.10)
  Piperideine + this compound + H2O <=> Pelletierine + CoA + CO2 (R05129)
  3-Hydroxybutanoyl-CoA + NADP+ <=> this compound + NADPH + H+ (R05576, EC 1.1.1.157)
  Acetyl-CoA + Malonyl-CoA <=> this compound + CoA + CO2 (R09527, EC 2.3.1.194)
  3-Aminobutanoyl-CoA + 2-Oxoglutarate <=> this compound + L-Glutamate (R11607, EC 2.6.1.111)
  ATP + L-Isoleucine + this compound <=> AMP + Diphosphate + Tenuazonic acid + CoA (R11723, EC 6.3.2.50)
  Triacetate + Acetyl-CoA <=> Acetoacetate + this compound (R13361, EC 2.3.1.319)

## Pathways
  Fatty acid degradation (map00071)
  Valine, leucine and isoleucine degradation (map00280)
  Lysine degradation (map00310)
  Benzoate degradation (map00362)
  Tryptophan metabolism (map00380)
  Pyruvate metabolism (map00620)
  Glyoxylate and dicarboxylate metabolism (map00630)
  Butanoate metabolism (map00650)
  Carbon fixation pathways in prokaryotes (map00720)
  Terpenoid backbone biosynthesis (map00900)
  Metabolic pathways (map01100)
  Biosynthesis of secondary metabolites (map01110)
  Microbial metabolism in diverse environments (map01120)
  Carbon metabolism (map01200)
  Fatty acid metabolism (map01212)

## Modules
  Lysine degradation, lysine => saccharopine => this compound (M00032)
  beta-Oxidation (M00087)
  Ketone body biosynthesis, acetyl-CoA => acetoacetate/3-hydroxybutyrate/acetone (M00088)
  C5 isoprenoid biosynthesis, mevalonate pathway (M00095)
  Ethylmalonyl pathway (M00373)
  Dicarboxylate-hydroxybutyrate cycle (M00374)
  Hydroxypropionate-hydroxybutylate cycle (M00375)
  C5 isoprenoid biosynthesis, mevalonate pathway, archaea (M00849)
  Lysine degradation, bacteria, L-lysine => glutarate => succinate/acetyl-CoA (M00957)

## Classification
  Lipids > FA  Fatty acyls > FA07 Fatty esters > FA0705 Fatty acyl CoAs

Name of this compound: Acetoacetyl-CoA
KEGG compound C00332
Also called: Acetoacetyl coenzyme A; 3-Acetoacetyl-CoA

## Cross-references
  CAS: 1420-36-6
  PubChem: 3626
  ChEBI: 15345
  LIPIDMAPS: LMFA07050030
  KNApSAcK: C00007269
  PDB-CCD: CAA[PDBj]
  J-GLOBAL: J298.605A
